# Transferred to 1.14.14.145
EC 1.14.13.109
Class: Oxidoreductases > Acting on paired donors, with incorporation or reduction of molecular oxygen > With NADH or NADPH as one donor, and incorporation of one atom of oxygen into the other donor

Reactions in KEGG:
Abietinol + [Reduced NADPH---hemoprotein reductase] + Oxygen <=> Abieta-7,13-dien-18,18-diol + [Oxidized NADPH---hemoprotein reductase] + H2O (R10077)

Comment:
Transferred entry: abieta-7,13-dien-18-ol hydroxylase. Now EC 1.14.14.145, abieta-7,13-dien-18-ol hydroxylase

History:
EC 1.14.13.109 created 2009, modified 2012, deleted 2018
